MNXR171992: reaction in the MetaNetX namespace

Reaction: neurotensin-(1-12) + L-leucine = neurotensin + H2O
Mass and charge balanced.
Compounds:
- neurotensin-(1-12) (MNXM1094930; chebi:147363), C72H111N20O19, charge 1, SMILES CC[C@H](C)[C@H](NC(=O)[C@H](CC1=CC=C(O)C=C1)NC(=O)[C@@H]1CCCN1C(=O)[C@H](CCCNC(N)=[NH2+])NC(=O)[C@H](CCCNC(N)=[NH2+])NC(=O)[C@@H]1CCCN1C(=O)[C@H](CCCC[NH3+])NC(=O)[C@H](CC(N)=O)NC(=O)[C@H](CCC(=O)[O-])NC(=O)[C@H](CC1=CC=C(O)C=C1)NC(=O)[C@H](CC(C)C)NC(=O)[C@@H]1CCC(=O)N1)C(=O)[O-]
- L-leucine (MNXM1106761; chebi:57427), C6H13NO2, charge 0, SMILES CC(C)C[C@H]([NH3+])C(=O)[O-]
- neurotensin (MNXM1105071; chebi:147362), C78H122N21O20, charge 1, SMILES CC[C@H](C)[C@H](NC(=O)[C@H](CC1=CC=C(O)C=C1)NC(=O)[C@@H]1CCCN1C(=O)[C@H](CCCNC(N)=[NH2+])NC(=O)[C@H](CCCNC(N)=[NH2+])NC(=O)[C@@H]1CCCN1C(=O)[C@H](CCCC[NH3+])NC(=O)[C@H](CC(N)=O)NC(=O)[C@H](CCC(=O)[O-])NC(=O)[C@H](CC1=CC=C(O)C=C1)NC(=O)[C@H](CC(C)C)NC(=O)[C@@H]1CCC(=O)N1)C(=O)N[C@@H](CC(C)C)C(=O)[O-]
- H2O (WATER; mnx:WATER), H2O, charge 0, SMILES [H]O[H]

The same reaction in each source database:
- Rhea 63540: neurotensin + H2O = neurotensin-(1-12) + L-leucine
